sn-2 palmitoyl-lipid 9-desaturase
Rhea reaction RHEA:46768

Enzyme classification: EC 1.14.19.27, sn-2 palmitoyl-lipid 9-desaturase
Equation: a 1-acyl-2-hexadecanoyl-glycerolipid + 2 reduced [2Fe-2S]-[ferredoxin] + O2 + 2 H(+) = a 1-acyl-2-[(9Z)-hexadecenoyl]-glycerolipid + 2 oxidized [2Fe-2S]-[ferredoxin] + 2 H2O
Left side:
- a 1-acyl-2-hexadecanoyl-glycerolipid [1-acyl-2-palmitoylglycerolipid]: CHEBI:86999; formula C20H36O5R2, charge 0; SMILES *OC[C@@H](COC(*)=O)OC(=O)CCCCCCCCCCCCCCC
- O2 [dioxygen]: CHEBI:15379; formula O2, charge 0; SMILES O=O
- 2 x reduced [2Fe-2S]-[ferredoxin]: GENERIC:10001; reactive part [2Fe-2S](1+) (CHEBI:33738)
- 2 x H(+) [hydron]: CHEBI:15378; formula H, charge 1; SMILES [H+]
Right side:
- a 1-acyl-2-[(9Z)-hexadecenoyl]-glycerolipid [1-acyl-2-palmitoleoylglycerolipid]: CHEBI:87003; formula C20H34O5R2, charge 0; SMILES *OC[C@@H](COC(*)=O)OC(=O)CCCCCCC/C=C\CCCCCC
- 2 x oxidized [2Fe-2S]-[ferredoxin]: GENERIC:10000; reactive part [2Fe-2S](2+) (CHEBI:33737)
- 2 x H2O [water]: CHEBI:15377; formula H2O, charge 0; SMILES O
Reaction SMILES (left to right): *OC[C@@H](COC(*)=O)OC(=O)CCCCCCCCCCCCCCC.S1[Fe]S[Fe+]1.S1[Fe]S[Fe+]1.O=O.[H+].[H+]>>*OC[C@@H](COC(*)=O)OC(=O)CCCCCCC/C=C\CCCCCC.S1[Fe+]S[Fe+]1.S1[Fe+]S[Fe+]1.[H]O[H].[H]O[H]
Status: approved, chemically balanced.
Cross-references: MetaCyc RXN-16382; MetaCyc RXN-16388

Enzymes curated in Swiss-Prot (1 proteins, 1 organisms):
- Nostoc sp. (strain 36): desC2, sn-2 palmitoyl-lipid 9-desaturase (Q704E9; physiological direction left-to-right; experimental; PMID:16689682)

Literature: PMID:16689682
